Complex: Sema3E-PlexinD1-Nrp1 complex
Species: Mus musculus
Database: CORUM
Description: Sema3E-PlexinD1 signaling plays an important role in the initial development of descending axon tracts in the forebrain. Together with Npn1 the repulsive signaling of Sem3E-PlexinD1 is converted to attraction. Mouse is used as reference organism.
Functions: neuron differentiation; brain development; blood vessel development; vasculature development; plasma membrane
Cell line: COS-7 cells
Purification: anti tag coimmunoprecipitation
Reference: PMID 18054858

Subunits (3):
- Nrp1 (neuropilin 1): Neuropilin-1
- Plxnd1 (plexin D1): Plexin-D1
- Sema3e (sema domain, immunoglobulin domain (Ig), short basic domain, secreted, (semaphorin) 3E): Semaphorin-3E
